Inorganic Ion Transport and Metabolism in Escherichia coli str. K-12 substr. MG1655
Subsystem of iAF1260, a genome-scale metabolic model of Escherichia coli str. K-12 substr. MG1655. It holds 105 reactions and 74 genes.

1. Silver transport out via proton antiport
   Silver [cytosol] + H+ [extracellular space] => Silver [extracellular space] + H+ [cytosol]
   Genes: cusA [b0575] and cusC [b0572] and cusF [b0573] and cusB [b0574]

2. Aerobactin reductase
   2 Aerobactin + Flavin adenine dinucleotide reduced => 2 Aerobactin minus Fe3 + Flavin adenine dinucleotide oxidized + 2 Fe2+ + 2 H+  (cytosol)

3. Aerobactin secretion (to periplasm)
   Aerobactin minus Fe3 [cytosol] + H+ [periplasm] => Aerobactin minus Fe3 [periplasm] + H+ [cytosol]

4. Iron (Fe+2) transport out via proton antiport (periplasm)
   Fe2+ [cytosol] + H+ [periplasm] => Fe2+ [periplasm] + H+ [cytosol]
   Genes: fieF [b3915]

5. Iron (II) transport via ABC system (periplasm)
   ATP [cytosol] + Fe2+ [periplasm] + H2O [cytosol] => ADP [cytosol] + Fe2+ [cytosol] + H+ [cytosol] + Phosphate [cytosol]
   Genes: feoB [b3409]

6. Iron (II) transport in via proton symport (periplasm)
   Fe2+ [periplasm] + H+ [periplasm] => Fe2+ [cytosol] + H+ [cytosol]
   Genes: mntH [b2392]

7. Iron (+2) transport in via permease (no H+)
   Fe2+ [periplasm] => Fe2+ [cytosol]
   Genes: zupT [b3040]

8. Ferroxidase, EC 1.16.3.1
   4 Fe2+ + 4 H+ + O2 => 4 Iron (Fe3+) + 2 H2O  (periplasm)
   Genes: cueO [b0123]

9. Iron (III) transport via ABC system (periplasm to cytoplasm), EC 3.6.3.30
   ATP [cytosol] + Iron (Fe3+) [periplasm] + H2O [cytosol] => ADP [cytosol] + Iron (Fe3+) [cytosol] + H+ [cytosol] + Phosphate [cytosol]

10. Aerobactin reductase
   2 Aerobactin + Reduced FMN => 2 Aerobactin minus Fe3 + 2 Fe2+ + FMN + 2 H+  (cytosol)

11. Aerobactin reductase
   2 Aerobactin + Reduced riboflavin => 2 Aerobactin minus Fe3 + 2 Fe2+ + 2 H+ + Riboflavin  (cytosol)

12. Aerobactin Fe-loading reaction (spontaneous)
   Aerobactin minus Fe3 + Iron (Fe3+) => Aerobactin  (extracellular space)
   Genes: none (spontaneous)

13. Arsenate reductase, EC 1.20.4.1
   Arsenate + 2 Reduced glutathione => Arsenite + Oxidized glutathione + H2O  (cytosol)
   Genes: arsC [b3503] and grxB [b1064]

14. Calcium (Ca+2) transport out via proton antiport (periplasm)
   Calcium [cytosol] + H+ [periplasm] => Calcium [periplasm] + H+ [cytosol]
   Genes: chaA [b1216]

15. Calcium / sodium antiporter (1:1)
   Calcium [cytosol] + Sodium [periplasm] <=> Calcium [periplasm] + Sodium [cytosol]
   Genes: yrbG [b3196]

16. Chloride transport out via proton antiport (2:1) (periplasm)
   2 Chloride [periplasm] + H+ [cytosol] => 2 Chloride [cytosol] + H+ [periplasm]
   Genes: clcA [b0155] or clcB [b1592]

17. Copper (Cu +1) ABC transporter (periplasm), EC 3.6.3.54
   ATP [cytosol] + Cu+ [cytosol] + H2O [cytosol] => ADP [cytosol] + Cu+ [periplasm] + H+ [cytosol] + Phosphate [cytosol]
   Genes: copA [b0484]

18. Cuprous Oxidase (Cu+1), EC 1.16.3
   4 Cu+ + 4 H+ + O2 => 4 Copper + 2 H2O  (periplasm)
   Genes: cueO [b0123]

19. Copper transport in via permease (no H+)
   Copper [periplasm] => Copper [cytosol]
   Genes: zupT [b3040]

20. Copper (Cu+2) ABC transporter (periplasm), EC 3.6.3.4
   ATP [cytosol] + Copper [cytosol] + H2O [cytosol] => ADP [cytosol] + Copper [periplasm] + H+ [cytosol] + Phosphate [cytosol]
   Genes: zntA [b3469]

21. Coprogen(Fe(III)) reductase
   2 Coprogen + Flavin adenine dinucleotide reduced => 2 Coprogen unloaded (no Fe(III)) + Flavin adenine dinucleotide oxidized + 2 Fe2+ + 2 H+  (cytosol)

22. Coprogen unloaded secretion
   Coprogen unloaded (no Fe(III)) [cytosol] + H+ [periplasm] => Coprogen unloaded (no Fe(III)) [periplasm] + H+ [cytosol]

23. Coprogen unloaded secretion (extracellular)
   Coprogen unloaded (no Fe(III)) [periplasm] + H+ [periplasm] => Coprogen unloaded (no Fe(III)) [extracellular space] + H+ [cytosol]

24. Coprogen Fe-loading reaction (spontaneaous)
   Coprogen unloaded (no Fe(III)) + Iron (Fe3+) => Coprogen  (extracellular space)
   Genes: none (spontaneous)

25. Coprogen(Fe(III)) reductase
   2 Coprogen + Reduced FMN => 2 Coprogen unloaded (no Fe(III)) + 2 Fe2+ + FMN + 2 H+  (cytosol)

26. Coprogen(Fe(III)) reductase
   2 Coprogen + Reduced riboflavin => 2 Coprogen unloaded (no Fe(III)) + 2 Fe2+ + 2 H+ + Riboflavin  (cytosol)

27. Cyanide sulfurtransferase (periplasmic), EC 2.8.1.1
   Hydrogen cyanide + Thiosulfate => H+ + Sulfite + Thiocyanate  (periplasm)
   Genes: pspE [b1308]

28. FMNH2-dependent monooxygenase (butanesulfonate), EC 1.14.14.5
   Butanesulfonate + Reduced FMN + O2 => Butanal + FMN + H2O + H+ + Sulfite  (cytosol)
   Genes: ssuD [b0935]

29. FMNH2-dependent monooxygenase (sulfoacetate)
   Reduced FMN + O2 + Sulfoacetate => FMN + Glyoxylate + H2O + H+ + Sulfite  (cytosol)
   Genes: ssuD [b0935]

30. Iron transport from ferric-dicitrate via ABC system (periplasm)
   ATP [cytosol] + Fe(III)dicitrate [periplasm] + H2O [cytosol] => ADP [cytosol] + 2 Citrate [cytosol] + Iron (Fe3+) [cytosol] + H+ [cytosol] + Phosphate [cytosol]
   Genes: fecD [b4288] and fecC [b4289] and fecE [b4287] and fecB [b4290]

31. Ferric 2,3-dihydroxybenzoylserine transport via ABC system (periplasm)
   ATP [cytosol] + Ferric 2,3-dihydroxybenzoylserine [periplasm] + H2O [cytosol] => ADP [cytosol] + Ferric 2,3-dihydroxybenzoylserine [cytosol] + H+ [cytosol] + Phosphate [cytosol]
   Genes: fepD [b0590] and fepB [b0592] and fepG [b0589] and fepC [b0588]

32. Release of Fe(III) from ferric 2,3-dihydroxybenzoylserine
   Ferric 2,3-dihydroxybenzoylserine => 2,3-dihydroxybenzoylserine + Iron (Fe3+)  (cytosol)

33. Ferric-dicitrate transport via ABC system (periplasm)
   ATP [cytosol] + Fe(III)hydroxamate [periplasm] + H2O [cytosol] => ADP [cytosol] + Fe(III)hydroxamate [cytosol] + H+ [cytosol] + Phosphate [cytosol]
   Genes: fhuC [b0151] and fhuB [b0153] and fhuD [b0152]

34. Fe(III)hydroxamate reductase
   Flavin adenine dinucleotide reduced + 2 Fe(III)hydroxamate => Flavin adenine dinucleotide oxidized + 2 Fe2+ + 2 Fe(III)hydoxamate, unloaded + 2 H+  (cytosol)

35. Fe(III)hydroxamate unloaded secretion
   Fe(III)hydoxamate, unloaded [cytosol] + H+ [periplasm] => Fe(III)hydoxamate, unloaded [periplasm] + H+ [cytosol]

36. Fe(III)hydroxamate unloaded secretion (extracellular)
   Fe(III)hydoxamate, unloaded [periplasm] + H+ [periplasm] => Fe(III)hydoxamate, unloaded [extracellular space] + H+ [cytosol]

37. Fe(III) hydroxamate Fe-loading reaction (spontaneaous)
   Iron (Fe3+) + Fe(III)hydoxamate, unloaded => Fe(III)hydroxamate  (extracellular space)
   Genes: none (spontaneous)

38. Fe(III)hydroxamate reductase
   2 Fe(III)hydroxamate + Reduced FMN => 2 Fe2+ + 2 Fe(III)hydoxamate, unloaded + FMN + 2 H+  (cytosol)

39. Fe(III)hydroxamate reductase
   2 Fe(III)hydroxamate + Reduced riboflavin => 2 Fe2+ + 2 Fe(III)hydoxamate, unloaded + 2 H+ + Riboflavin  (cytosol)

40. FMNH2-dependent monooxygenase, EC 1.14.14.5
   Reduced FMN + Isethionic acid + O2 => FMN + Glycolaldehyde + H2O + H+ + Sulfite  (cytosol)
   Genes: ssuD [b0935]

41. FMNH2-dependent monooxygenase (methanesulfonate), EC 1.14.14.34, 1.14.14.5
   Reduced FMN + Methanesulfonate + O2 => Formaldehyde + FMN + H2O + H+ + Sulfite  (cytosol)
   Genes: ssuD [b0935]

42. FMNH2-dependent monooxygenase (ethanesulfonate)
   Ethanesulfonate + Reduced FMN + O2 => Acetaldehyde + FMN + H2O + H+ + Sulfite  (cytosol)
   Genes: ssuD [b0935]

43. Ferrichrome transport via ABC system (periplasm), EC 3.6.3.34
   ATP [cytosol] + Ferrichrome [periplasm] + H2O [cytosol] => ADP [cytosol] + Ferrichrome [cytosol] + H+ [cytosol] + Phosphate [cytosol]
   Genes: fhuD [b0152] and fhuC [b0151] and fhuB [b0153]

44. Ferrichrome reductase
   Flavin adenine dinucleotide reduced + 2 Ferrichrome => Flavin adenine dinucleotide oxidized + 2 Fe2+ + 2 Ferrichrome minus Fe(III) + 2 H+  (cytosol)

45. Ferrichrome (minus Fe) secretion (to periplasm)
   Ferrichrome minus Fe(III) [cytosol] + H+ [periplasm] => Ferrichrome minus Fe(III) [periplasm] + H+ [cytosol]

46. Ferrichrome (minus Fe) secretion (to extracellular)
   Ferrichrome minus Fe(III) [periplasm] + H+ [periplasm] => Ferrichrome minus Fe(III) [extracellular space] + H+ [cytosol]

47. Ferrichrome Fe(III)-loading reaction (spontaneous)
   Iron (Fe3+) + Ferrichrome minus Fe(III) => Ferrichrome  (extracellular space)
   Genes: none (spontaneous)

48. Ferrichrome reductase
   2 Ferrichrome + Reduced FMN => 2 Fe2+ + 2 Ferrichrome minus Fe(III) + FMN + 2 H+  (cytosol)

49. Ferrichrome reductase
   2 Ferrichrome + Reduced riboflavin => 2 Fe2+ + 2 Ferrichrome minus Fe(III) + 2 H+ + Riboflavin  (cytosol)

50. Fe-enterobactin transport via ABC system (periplasm), EC 3.6.3.34
   ATP [cytosol] + Fe-enterobactin [periplasm] + H2O [cytosol] => ADP [cytosol] + Fe-enterobactin [cytosol] + H+ [cytosol] + Phosphate [cytosol]
   Genes: fepB [b0592] and fepD [b0590] and fepC [b0588] and fepG [b0589]

51. Enterochelin Esterase (Fe containing)
   Fe-enterobactin + 3 H2O => 3 2,3-dihydroxybenzoylserine + Iron (Fe3+) + 3 H+  (cytosol)
   Genes: fes [b0585]

52. Fe-enterobactin reduction (Fe(III)-unloading)
   Flavin adenine dinucleotide reduced + 2 Fe-enterobactin => 2 Enterochelin + Flavin adenine dinucleotide oxidized + 2 Fe2+ + 2 H+  (cytosol)

53. Enterochelin Esterase, EC 3.1.1
   Enterochelin + 3 H2O => 3 2,3-dihydroxybenzoylserine + 3 H+  (cytosol)
   Genes: fes [b0585]

54. Fe-enterobactin reduction (Fe(III)-unloading)
   2 Fe-enterobactin + Reduced FMN => 2 Enterochelin + 2 Fe2+ + FMN + 2 H+  (cytosol)

55. Fe-enterobactin reduction (Fe(III)-unloading)
   2 Fe-enterobactin + Reduced riboflavin => 2 Enterochelin + 2 Fe2+ + 2 H+ + Riboflavin  (cytosol)

56. Enterochelin transport (secretion periplasm)
   Enterochelin [periplasm] + H+ [periplasm] => Enterochelin [extracellular space] + H+ [cytosol]

57. Enterobactin Fe(III) binding (spontaneous)
   Enterochelin + Iron (Fe3+) => Fe-enterobactin  (extracellular space)
   Genes: none (spontaneous)

58. Ferroxamine transport via ABC system (periplasm)
   ATP [cytosol] + Generic ferrioxamine-Fe-III [periplasm] + H2O [cytosol] => ADP [cytosol] + Generic ferrioxamine-Fe-III [cytosol] + H+ [cytosol] + Phosphate [cytosol]
   Genes: fhuD [b0152] and fhuC [b0151] and fhuB [b0153]

59. Ferroxamine reductase
   Flavin adenine dinucleotide reduced + 2 Generic ferrioxamine-Fe-III => Flavin adenine dinucleotide oxidized + 2 Fe2+ + 2 Ferroxamine minus Fe(3) + 2 H+  (cytosol)

60. Ferroxamine (minus Fe3) secretion (to periplasm)
   Ferroxamine minus Fe(3) [cytosol] + H+ [periplasm] => Ferroxamine minus Fe(3) [periplasm] + H+ [cytosol]

61. Ferroxamine (minus Fe3) secretion (to extracellular)
   Ferroxamine minus Fe(3) [periplasm] + H+ [periplasm] => Ferroxamine minus Fe(3) [extracellular space] + H+ [cytosol]

62. Ferroxamine Fe3-loading reaction (spontaneous)
   Iron (Fe3+) + Ferroxamine minus Fe(3) => Generic ferrioxamine-Fe-III  (extracellular space)
   Genes: none (spontaneous)

63. Ferroxamine reductase
   2 Generic ferrioxamine-Fe-III + Reduced FMN => 2 Fe2+ + 2 Ferroxamine minus Fe(3) + FMN + 2 H+  (cytosol)

64. Ferroxamine reductase
   2 Generic ferrioxamine-Fe-III + Reduced riboflavin => 2 Fe2+ + 2 Ferroxamine minus Fe(3) + 2 H+ + Riboflavin  (cytosol)

65. Hydrogen sulfide oxidation
   Hydrogen sulfide + 2 O2 => 2 H+ + Sulfate  (cytosol)

66. Mercury (Hg+2) ABC transporter (periplasm)
   ATP [cytosol] + H2O [cytosol] + Mercury charged 2 [cytosol] => ADP [cytosol] + H+ [cytosol] + Mercury charged 2 [periplasm] + Phosphate [cytosol]
   Genes: zntA [b3469]

67. Mercury (Hg+2) transport out via proton antiport (periplasm)
   H+ [periplasm] + Mercury charged 2 [cytosol] => H+ [cytosol] + Mercury charged 2 [periplasm]
   Genes: fieF [b3915]

68. Ammonia reversible transport (periplasm)
   Ammonium [periplasm] <=> Ammonium [cytosol]
   Genes: amtB [b0451] (can also be spontaneous)

69. Magnesium (Mg+2) transport in/out via proton antiport (periplasm)
   2 H+ [cytosol] + Magnesium [periplasm] <=> 2 H+ [periplasm] + Magnesium [cytosol]

70. Magnesium (+2) transport in via diffusion
   Magnesium [periplasm] => Magnesium [cytosol]
   Genes: corA [b3816]

71. Magnesium (Mg+2) ABC transporter (ubtake, periplasm), EC 3.6.3.2
   ATP [cytosol] + H2O [cytosol] + Magnesium [periplasm] => ADP [cytosol] + H+ [cytosol] + Magnesium [cytosol] + Phosphate [cytosol]
   Genes: mgtA [b4242]

72. NO transport (diffusion)
   Nitric oxide [periplasm] <=> Nitric oxide [cytosol]
   Genes: none (spontaneous)

73. O2 transport via diffusion (periplasm)
   O2 [periplasm] <=> O2 [cytosol]
   Genes: none (spontaneous)

74. Molybdate transport via ABC system (periplasm), EC 3.6.3.29
   ATP [cytosol] + H2O [cytosol] + Molybdate [periplasm] => ADP [cytosol] + H+ [cytosol] + Molybdate [cytosol] + Phosphate [cytosol]
   Genes: (modA [b0763] and modB [b0764] and modC [b0765]) or (cysA [b2422] and cysU [b2424] and sbp [b3917] and cysW [b2423]) or (cysU [b2424] and cysA [b2422] and cysW [b2423] and cysP [b2425])

75. Phosphate reversible transport via symport (periplasm)
   H+ [periplasm] + Phosphate [periplasm] <=> H+ [cytosol] + Phosphate [cytosol]
   Genes: pitB [b2987] or pitA [b3493]

76. Phosphate transport via ABC system (uptake, periplasm), EC 3.6.3.27
   ATP [cytosol] + H2O [cytosol] + Phosphate [periplasm] => ADP [cytosol] + H+ [cytosol] + 2 Phosphate [cytosol]
   Genes: pstS [b3728] and pstA [b3726] and pstC [b3727] and pstB [b3725]

77. Nitrious oxide transport (diffusion)
   Nitrous oxide [periplasm] <=> Nitrous oxide [cytosol]
   Genes: none (spontaneous)

78. SO2 transport via diffusion (periplasm)
   Sulfur dioxide [periplasm] <=> Sulfur dioxide [cytosol]
   Genes: none (spontaneous)

79. Sulfate transport via ABC system (periplasm), EC 3.6.3.25
   ATP [cytosol] + H2O [cytosol] + Sulfate [periplasm] => ADP [cytosol] + H+ [cytosol] + Phosphate [cytosol] + Sulfate [cytosol]
   Genes: (cysW [b2423] and cysP [b2425] and cysA [b2422] and cysU [b2424]) or (sbp [b3917] and cysW [b2423] and cysA [b2422] and cysU [b2424]) or (modC [b0765] and modB [b0764] and modA [b0763])

80. Sodium proton antiporter (H:NA is 1.5) (periplasm)
   3 H+ [periplasm] + 2 Sodium [cytosol] => 3 H+ [cytosol] + 2 Sodium [periplasm]
   Genes: nhaB [b1186]

81. Thiosulfate transport via ABC system (periplasm), EC 3.6.3.25
   ATP [cytosol] + H2O [cytosol] + Thiosulfate [periplasm] => ADP [cytosol] + H+ [cytosol] + Phosphate [cytosol] + Thiosulfate [cytosol]
   Genes: (cysU [b2424] and cysA [b2422] and cysP [b2425] and cysW [b2423]) or (cysW [b2423] and sbp [b3917] and cysU [b2424] and cysA [b2422])

82. Sodium proton antiporter (H:NA is 2) (periplasm)
   2 H+ [periplasm] + Sodium [cytosol] => 2 H+ [cytosol] + Sodium [periplasm]
   Genes: nhaA [b0019]

83. Tungstate transport via ABC system (periplasm), EC 3.6.3.55
   ATP [cytosol] + H2O [cytosol] + Tungstate [periplasm] => ADP [cytosol] + H+ [cytosol] + Phosphate [cytosol] + Tungstate [cytosol]
   Genes: modB [b0764] and modA [b0763] and modC [b0765]

84. Sodium transport out via proton antiport (cytoplasm to periplasm)
   H+ [periplasm] + Sodium [cytosol] => H+ [cytosol] + Sodium [periplasm]
   Genes: mdfA [b0842] or chaA [b1216]

85. Cadmium (Cd+2) ABC transporter (periplasm), EC 3.6.3.46, 3.6.3.3
   ATP [cytosol] + Cadmium [cytosol] + H2O [cytosol] => ADP [cytosol] + Cadmium [periplasm] + H+ [cytosol] + Phosphate [cytosol]
   Genes: zntA [b3469]

86. Cadmium (+2) transport in via permease (no H+)
   Cadmium [periplasm] => Cadmium [cytosol]
   Genes: zupT [b3040]

87. Cadmium (Cd+2) transport out via proton antiport (periplasm)
   Cadmium [cytosol] + H+ [periplasm] => Cadmium [periplasm] + H+ [cytosol]
   Genes: zitB [b0752] or fieF [b3915]

88. Cobalt (Co+2) ABC transporter (periplasm)
   ATP [cytosol] + Co2+ [cytosol] + H2O [cytosol] => ADP [cytosol] + Co2+ [periplasm] + H+ [cytosol] + Phosphate [cytosol]
   Genes: zntA [b3469]

89. Cobalt transport in via permease (no H+)
   Co2+ [periplasm] => Co2+ [cytosol]
   Genes: zupT [b3040] or corA [b3816]

90. Cobalt (Co+2) transport out via proton antiport (periplasm)
   Co2+ [cytosol] + H+ [periplasm] => Co2+ [periplasm] + H+ [cytosol]
   Genes: zitB [b0752] or fieF [b3915]

91. Potassium ABC transporter (periplasm), EC 3.6.3.10, 3.6.3.12
   ATP [cytosol] + H2O [cytosol] + Potassium [periplasm] => ADP [cytosol] + H+ [cytosol] + Potassium [cytosol] + Phosphate [cytosol]
   Genes: kdpA [b0698] and kdpC [b0696] and kdpB [b0697]

92. Potassium transport out via proton antiport (periplasm)
   H+ [periplasm] + Potassium [cytosol] => H+ [cytosol] + Potassium [periplasm]
   Genes: mdfA [b0842] or kefC [b0047] or kefB [b3350] or chaA [b1216]

93. Potassium transport in via proton symport (periplasm)
   H+ [periplasm] + Potassium [periplasm] => H+ [cytosol] + Potassium [cytosol]
   Genes: (sapD [b1291] and trkA [b3290] and trkH [b3849]) or kup [b3747] or kch [b1250] or (trkG [b1363] and trkA [b3290] and sapD [b1291])

94. Nickle (Ni+2) ABC transporter (periplasm), EC 3.6.3.24
   ATP [cytosol] + H2O [cytosol] + Nickel [cytosol] => ADP [cytosol] + H+ [cytosol] + Nickel [periplasm] + Phosphate [cytosol]
   Genes: zntA [b3469]

95. Nickel (+2) transport in via permease (no H+)
   Nickel [periplasm] => Nickel [cytosol]
   Genes: corA [b3816]

96. Nickle (Ni+2) transport out via proton antiport (periplasm)
   H+ [periplasm] + Nickel [cytosol] => H+ [cytosol] + Nickel [periplasm]
   Genes: zitB [b0752] or fieF [b3915]

97. Nickel transport via ABC system (uptake, periplasm), EC 3.6.3.24
   ATP [cytosol] + H2O [cytosol] + Nickel [periplasm] => ADP [cytosol] + H+ [cytosol] + Nickel [cytosol] + Phosphate [cytosol]
   Genes: mgtA [b4242] or (nikD [b3479] and nikB [b3477] and nikE [b3480] and nikC [b3478] and nikA [b3476])

98. Nitrite transport in via proton symport, reversible (periplasm)
   H+ [periplasm] + Nitrite [periplasm] <=> H+ [cytosol] + Nitrite [cytosol]
   Genes: nirC [b3367] or narK [b1223]

99. Nitrate transport in via nitrite antiport (periplasm)
   Nitrite [cytosol] + Nitrate [periplasm] => Nitrite [periplasm] + Nitrate [cytosol]
   Genes: narK [b1223] or narU [b1469]

100. Manganese (Mn+2) transport out via proton antiport (periplasm)
   H+ [periplasm] + Manganese [cytosol] => H+ [cytosol] + Manganese [periplasm]
   Genes: zitB [b0752] or fieF [b3915]

101. Manganese transport in via permease (no H+)
   Manganese [periplasm] => Manganese [cytosol]
   Genes: zupT [b3040]

102. Zinc (Zn+2) ABC transporter, efflux (periplasm), EC 3.6.3.5
   ATP [cytosol] + H2O [cytosol] + Zinc [cytosol] => ADP [cytosol] + H+ [cytosol] + Phosphate [cytosol] + Zinc [periplasm]
   Genes: zntA [b3469]

103. Zinc transport in via permease (no H+)
   Zinc [periplasm] => Zinc [cytosol]
   Genes: zupT [b3040]

104. Zinc (Zn+2) transport out via proton antiport (periplasm)
   H+ [periplasm] + Zinc [cytosol] => H+ [cytosol] + Zinc [periplasm]
   Genes: zitB [b0752] or fieF [b3915]

105. Zinc (Zn+2) transport via ABC system (periplasm), EC 3.6.3.5
   ATP [cytosol] + H2O [cytosol] + Zinc [periplasm] => ADP [cytosol] + H+ [cytosol] + Phosphate [cytosol] + Zinc [cytosol]
   Genes: znuA [b1857] and znuB [b1859] and znuC [b1858]